Arid4b (MGI:MGI:2137512)
GO-CAM causal activity model. Organism: Mus musculus, Homo sapiens.

Annotated activities:
- Arid4b acts causally upstream of or within genomic imprinting [PMID 17043311]
- Arid4b acts causally upstream of or within spermatogenesis [PMID 23487765]
- Arid4b acts causally upstream of or within establishment of Sertoli cell barrier [PMID 23487765]
- Arid4b acts causally upstream of or within chromatin organization [PMID 17043311]
- Arid4b acts causally upstream of or within positive regulation of transcription by RNA polymerase II [PMID 23487765]
- Arid4b has protein binding; input ARID4A [PMID 17043311]